Left side:
- 2-propylphenol: CHEBI:147331; formula C9H12O, charge 0; SMILES CCCc1ccccc1O
- NADH [NADH(2−)]: CHEBI:57945; formula C21H27N7O14P2, charge -2; SMILES NC(=O)C1=CN([C@@H]2O[C@H](COP(=O)([O-])OP(=O)([O-])OC[C@H]3O[C@@H](n4cnc5c(N)ncnc54)[C@H](O)[C@@H]3O)[C@@H](O)[C@H]2O)C=CC1
- O2 [dioxygen]: CHEBI:15379; formula O2, charge 0; SMILES O=O
- H(+) [hydron]: CHEBI:15378; formula H, charge 1; SMILES [H+]
Right side:
- 3-propylcatechol: CHEBI:147332; formula C9H12O2, charge 0; SMILES CCCc1cccc(O)c1O
- NAD(+) [NAD(1−)]: CHEBI:57540; formula C21H26N7O14P2, charge -1; SMILES NC(=O)c1ccc[n+]([C@@H]2O[C@H](COP(=O)([O-])OP(=O)([O-])OC[C@H]3O[C@@H](n4cnc5c(N)ncnc54)[C@H](O)[C@@H]3O)[C@@H](O)[C@H]2O)c1
- H2O [water]: CHEBI:15377; formula H2O, charge 0; SMILES O
Reaction SMILES (left to right): CCCC1=C(O)C=CC=C1.NC(=O)C1=CN([C@@H]2O[C@H](COP(=O)([O-])OP(=O)([O-])OC[C@H]3O[C@@H](N4C=NC5=C4N=CN=C5N)[C@H](O)[C@@H]3O)[C@@H](O)[C@H]2O)C=CC1.O=O.[H+]>>CCCC1=C(O)C(O)=CC=C1.NC(=O)C1=CC=C[N+]([C@@H]2O[C@H](COP(=O)([O-])OP(=O)([O-])OC[C@H]3O[C@@H](N4C=NC5=C4N=CN=C5N)[C@H](O)[C@@H]3O)[C@@H](O)[C@H]2O)=C1.[H]O[H]
Status: approved, chemically balanced.

Literature: PMID:8481010

These participants make up RHEA:63524: 2-propylphenol + NADH + O2 + H(+) = 3-propylcatechol + NAD(+) + H2O
Gene Ontology function: GO:0102322 2-propylphenol monooxygenase activity
Cross-references: MetaCyc RXN-13151
